Possible Homo sapiens genes, matched automatically to the figure's text: MAPK1, MAPK3, MAPK11, MAPK12, MAPK13, MAPK14, MAPK8, MAPK9, MAPK10, EPHB2, TGFB1, TGFB2, TGFB3, AKT1, AKT2, AKT3, PIK3CA, PIK3CB, PIK3CD, PIK3CG, PIK3R3, PIK3R4, PIK3R5, PIK3R6, PIK3R1, PIK3R2

Caption: TGF-β; tumor growth factor-beta, ΜAPK/ERK; Ras-Raf-MEK-ERK pathway) is a chain of proteins in the cell that communicates a signal from a receptor on the surface of the cell to the DNA in the nucleus of the cell, PI3K/AKT; PI3K/AKT/mTOR pathway is an intracellular signaling pathway important in regulating the cell cycle.
Paper: Scar tissue to lung cancer; pathways and treatment. Konstantinos Sapalidis, et al. J Cancer. 2019;10(4):810-818. PMC6400809, F3
Pathway figure: Scar tissue to lung cancer; pathways and treatment
